MNXR115923: D-glucuronate isomerase

Reaction: aldehydo-D-glucuronate (MNXM147428) = keto-D-fructuronate (MNXM731184)
Mass and charge balanced.
Compounds:
- aldehydo-D-glucuronate (MNXM147428; chebi:142686), C6H9O7, charge -1, SMILES O=C[C@H](O)[C@@H](O)[C@H](O)[C@H](O)C(=O)[O-]
- keto-D-fructuronate (MNXM731184; chebi:59881), C6H9O7, charge -1, SMILES O=C([O-])[C@@H](O)[C@@H](O)[C@H](O)C(=O)CO
EC numbers: 5.3.1.12 (glucuronate isomerase)

The same reaction in each source database:
- MetaCyc GLUCUROISOM-RXN: aldehydo-D-glucuronate <=> D-fructuronate
- ModelSEED rxn19820 (D-glucuronate isomerase; D-glucuronate aldose-ketose-isomerase; D-glucuronate ketol-isomerase; GLUCUROISOM-RXN.c; glucuronate isomerase; uronate isomerase; uronic acid isomerase; uronic isomerase): GLUCURONATE = FRUCTURONATE
